L-arginine biosynthesis in Bordetella parapertussis (strain 12822 / ATCC BAA-587 / NCTC 13253)

Class: Amino-acid biosynthesis

Sub-pathway: L-arginine from L-ornithine and carbamoyl phosphate
Step 1 of 3: Ornithine carbamoyltransferase, gene argF (BPP2542), UniProt Q7W7H7, EC 2.1.3.3
  carbamoyl phosphate + L-ornithine = L-citrulline + phosphate + H(+) [RHEA:19513]
  Location: Cytoplasm
  Function: Reversibly catalyzes the transfer of the carbamoyl group from carbamoyl phosphate (CP) to the N(epsilon) atom of ornithine (ORN) to produce L-citrulline.
  Evidence for the pathway: by sequence model
Step 2 of 3: Argininosuccinate synthase, gene argG (BPP2541), UniProt Q7W7H8, EC 6.3.4.5
  L-citrulline + L-aspartate + ATP = 2-(N(omega)-L-arginino)succinate + AMP + diphosphate + H(+) [RHEA:10932]
  Location: Cytoplasm
  Evidence for the pathway: by sequence model
Step 3 of 3: Argininosuccinate lyase, gene argH (BPP1433), UniProt Q7WAE4, EC 4.3.2.1
  2-(N(omega)-L-arginino)succinate = fumarate + L-arginine [RHEA:24020]
  Location: Cytoplasm
  Evidence for the pathway: by sequence model

Sub-pathway: L-ornithine and N-acetyl-L-glutamate from L-glutamate and N(2)-acetyl-L-ornithine (cyclic)
Step 1 of 1: Arginine biosynthesis bifunctional protein ArgJ, gene argJ (BPP3953), UniProt Q7W3S6, EC 2.3.1.35, 2.3.1.1
  N(2)-acetyl-L-ornithine + L-glutamate = N-acetyl-L-glutamate + L-ornithine [RHEA:15349]
  L-glutamate + acetyl-CoA = N-acetyl-L-glutamate + CoA + H(+) [RHEA:24292]
  Location: Cytoplasm
  Evidence for the pathway: by sequence model

Sub-pathway: N(2)-acetyl-L-ornithine from L-glutamate
Step 1 of 4: Arginine biosynthesis bifunctional protein ArgJ, gene argJ (BPP3953), UniProt Q7W3S6, EC 2.3.1.35, 2.3.1.1
  N(2)-acetyl-L-ornithine + L-glutamate = N-acetyl-L-glutamate + L-ornithine [RHEA:15349]
  L-glutamate + acetyl-CoA = N-acetyl-L-glutamate + CoA + H(+) [RHEA:24292]
  Location: Cytoplasm
  Evidence for the pathway: by sequence model
Step 2 of 4: Acetylglutamate kinase, gene argB (BPP4047), UniProt Q7W3I6, EC 2.7.2.8
  N-acetyl-L-glutamate + ATP = N-acetyl-L-glutamyl 5-phosphate + ADP [RHEA:14629]
  Location: Cytoplasm
  Function: Catalyzes the ATP-dependent phosphorylation of N-acetyl-L-glutamate.
  Evidence for the pathway: by sequence model
Step 3 of 4: N-acetyl-gamma-glutamyl-phosphate reductase, gene argC (BPP3882), UniProt Q7W3Z3, EC 1.2.1.38
  N-acetyl-L-glutamate 5-semialdehyde + phosphate + NADP(+) = N-acetyl-L-glutamyl 5-phosphate + NADPH + H(+) [RHEA:21588]
  Location: Cytoplasm
  Evidence for the pathway: by sequence model
Step 4 of 4: Acetylornithine aminotransferase 1, gene argD1 (BPP2543), UniProt Q7W7H6, EC 2.6.1.11
  N(2)-acetyl-L-ornithine + 2-oxoglutarate = N-acetyl-L-glutamate 5-semialdehyde + L-glutamate [RHEA:18049]
  Cofactors: pyridoxal 5'-phosphate
  Location: Cytoplasm
  Evidence for the pathway: by sequence model
Step 4 of 4: Acetylornithine aminotransferase 2, gene argD2 (BPP4365), UniProt Q7W2N9, EC 2.6.1.11
  N(2)-acetyl-L-ornithine + 2-oxoglutarate = N-acetyl-L-glutamate 5-semialdehyde + L-glutamate [RHEA:18049]
  Cofactors: pyridoxal 5'-phosphate
  Location: Cytoplasm
  Evidence for the pathway: by sequence model
